Reaction class: C1b-C1x:O2b+*-*+C1y:C2b-C1y; C1b-C2x:*-*:C1b+C2c-C1x+C2y; C2b-C1x:*-*:C1b+C2c-C1x+C1z; C2b-C1y:*-C1x:C1b+C2c-C1x+C1d; C2b-C1y:*-C1z:C1b+C2c-C1x+C2y; C2c-C1d:*-O1a:C1a+C1a+C2b-C1a+C1a+C1y; C2c-C1z:*-C1y:C1a+C1b+C2b-C1a+C1x+C1x
KEGG reaction class RC02655 (atom-type changes at the reaction centre, the different atoms and the matched atoms)

[Substrate-product pairs]
* trans,trans-Farnesyl diphosphate / alpha-Eudesmol

[Reactions]
* trans,trans-Farnesyl diphosphate + H2O <=> alpha-Eudesmol + Diphosphate (R09788)
